Angiotensin II degradation reduced
Key event 1936, AOP-Wiki

Level of organisation: Molecular

Part of:
- ACE2 downregulation following SARS-CoV-2 infection triggers dysregulation of RAAS and can lead to heart failure. (AOP 427, as key event)